Benzethonium Predicted Metabolism Pathway (SMP0174874, PW176557)

Organism: Homo sapiens
Category: Metabolic

Description:
Metabolites of Benzethonium are predicted with biotransformer.

Proteins:
Cytochrome P450 3A4 (CYP3A4, P08684); Cytochrome P450 1A2 (CYP1A2, P05177)

Compounds and other labels in the diagram:
Liver

References:
PMID 35536252, PMID 11181494, PMID 3460094, PMID 3267210, PMID 2575218, PMID 3755823, PMID 3462722